# Cone cGMP-specific 3',5'-cyclic phosphodiesterase subunit alpha' (gene PDE6C, UniProt P16586, BMDBP00429)

Organism: Bos taurus
Type: enzyme
EC: 3.1.4.35
General function: Involved in 3',5'-cyclic-GMP phosphodiesterase activity
Specific function: As cone-specific cGMP phosphodiesterase, it plays an essential role in light detection and cone phototransduction by rapidly decreasing intracellular levels of cGMP.

## Associated metabolites
Cyclic GMP; Guanosine monophosphate